Regenerating islet-derived 3 alpha (gene REG3A, UniProt A4IFV8, BMDBP02074)

Organism: Bos taurus
Type: enzyme
General function: Involved in sugar binding

Associated metabolites
Sucrose